2,3',4,6-tetrahydroxybenzophenone synthase
Rhea reaction RHEA:19305

Enzyme classification: EC 2.3.1.151, 2,3',4,6-tetrahydroxybenzophenone synthase
Equation: 3-hydroxybenzoyl-CoA + 3 malonyl-CoA + 2 H(+) = 2,3',4,6-tetrahydroxybenzophenone + 3 CO2 + 4 CoA
Left side:
- 3-hydroxybenzoyl-CoA [3-hydroxybenzoyl-CoA(4−)]: CHEBI:57342; formula C28H36N7O18P3S, charge -4; SMILES CC(C)(COP(=O)([O-])OP(=O)([O-])OC[C@H]1O[C@@H](n2cnc3c(N)ncnc32)[C@H](O)[C@@H]1OP(=O)([O-])[O-])[C@@H](O)C(=O)NCCC(=O)NCCSC(=O)c1cccc(O)c1
- 3 x malonyl-CoA [malonyl-CoA(5−)]: CHEBI:57384; formula C24H33N7O19P3S, charge -5; SMILES CC(C)(COP(=O)([O-])OP(=O)([O-])OC[C@H]1O[C@@H](n2cnc3c(N)ncnc32)[C@H](O)[C@@H]1OP(=O)([O-])[O-])[C@@H](O)C(=O)NCCC(=O)NCCSC(=O)CC(=O)[O-]
- 2 x H(+) [hydron]: CHEBI:15378; formula H, charge 1; SMILES [H+]
Right side:
- 2,3',4,6-tetrahydroxybenzophenone [2,3',4,6-tetrahydroxybenzophenone(1−)]: CHEBI:77647; formula C13H9O5, charge -1; SMILES O=C(c1cccc(O)c1)c1c([O-])cc(O)cc1O
- 3 x CO2 [carbon dioxide]: CHEBI:16526; formula CO2, charge 0; SMILES O=C=O
- 4 x CoA [coenzyme A(4−)]: CHEBI:57287; formula C21H32N7O16P3S, charge -4; SMILES CC(C)(COP(=O)([O-])OP(=O)([O-])OC[C@H]1O[C@@H](n2cnc3c(N)ncnc32)[C@H](O)[C@@H]1OP(=O)([O-])[O-])[C@@H](O)C(=O)NCCC(=O)NCCS
Reaction SMILES (left to right): CC(C)(COP(=O)([O-])OP(=O)([O-])OC[C@H]1O[C@@H](N2C=NC3=C2N=CN=C3N)[C@H](O)[C@@H]1OP(=O)([O-])[O-])[C@@H](O)C(=O)NCCC(=O)NCCSC(=O)C1=CC=CC(O)=C1.CC(C)(COP(=O)([O-])OP(=O)([O-])OC[C@H]1O[C@@H](N2C=NC3=C2N=CN=C3N)[C@H](O)[C@@H]1OP(=O)([O-])[O-])[C@@H](O)C(=O)NCCC(=O)NCCSC(=O)CC(=O)[O-].CC(C)(COP(=O)([O-])OP(=O)([O-])OC[C@H]1O[C@@H](N2C=NC3=C2N=CN=C3N)[C@H](O)[C@@H]1OP(=O)([O-])[O-])[C@@H](O)C(=O)NCCC(=O)NCCSC(=O)CC(=O)[O-].CC(C)(COP(=O)([O-])OP(=O)([O-])OC[C@H]1O[C@@H](N2C=NC3=C2N=CN=C3N)[C@H](O)[C@@H]1OP(=O)([O-])[O-])[C@@H](O)C(=O)NCCC(=O)NCCSC(=O)CC(=O)[O-].[H+].[H+]>>O=C(C1=CC(O)=CC=C1)C1=C(O)C=C(O)C=C1[O-].O=C=O.O=C=O.O=C=O.CC(C)(COP(=O)([O-])OP(=O)([O-])OC[C@H]1O[C@@H](N2C=NC3=C2N=CN=C3N)[C@H](O)[C@@H]1OP(=O)([O-])[O-])[C@@H](O)C(=O)NCCC(=O)NCCS.CC(C)(COP(=O)([O-])OP(=O)([O-])OC[C@H]1O[C@@H](N2C=NC3=C2N=CN=C3N)[C@H](O)[C@@H]1OP(=O)([O-])[O-])[C@@H](O)C(=O)NCCC(=O)NCCS.CC(C)(COP(=O)([O-])OP(=O)([O-])OC[C@H]1O[C@@H](N2C=NC3=C2N=CN=C3N)[C@H](O)[C@@H]1OP(=O)([O-])[O-])[C@@H](O)C(=O)NCCC(=O)NCCS.CC(C)(COP(=O)([O-])OP(=O)([O-])OC[C@H]1O[C@@H](N2C=NC3=C2N=CN=C3N)[C@H](O)[C@@H]1OP(=O)([O-])[O-])[C@@H](O)C(=O)NCCC(=O)NCCS
Status: approved, chemically balanced.
Gene Ontology function: GO:0047181 tetrahydroxybenzophenone synthase activity
Cross-references: MetaCyc 2.3.1.151-RXN; KEGG R04709

Enzymes curated in Swiss-Prot (1 proteins, 1 organisms):
- Hypericum androsaemum (Tutsan): BPS, 2,4,6-trihydroxybenzophenone synthase (Q8SAS8; experimental; PMID:12795704, PMID:19710020, PMID:9459298)

Literature: PMID:12795704, PMID:8925910
